Possible Homo sapiens genes, matched automatically to the figure's text: CEBPA, IGF1R, GSK3B, CCND1

Caption: miR-182 plays an important role in CEBPA/miR-122/IGF1R pathway. The arrow from miR-182 to CEBPA is a verified regulatory relation in this study, and other arrows are regulatory relations reported previously (). Sharp and dull arrows mean activation and repression, respectively.
Paper: MiR-182 is up-regulated and targeting Cebpa in hepatocellular carcinoma. Chenggang Wang, et al. Chin J Cancer Res. 2014 Feb;26(1):17-29. PMC3937760, F4
Pathway figure: miR-182 plays an important role in CEBPA/miR-122/IGF1R pathway
